EC 5.4.99.17, squalene---hopene cyclase (SABIO-RK enzyme)
Other names: squalene mutase (cyclizing, hop-22(29)-ene-forming)
Class: Isomerases > Intramolecular transferases (mutases) > Transferring other groups

Reactions measured:
- Squalene <-> Hopanoid
- Squalene <-> Diploptene
- H2O + Squalene <-> Diplopterol